Polycomb repressive complex 1, RING2-PCGF2-CBX8-PHC1 variant
Organism: Homo sapiens
Complex Portal accession: CPX-7533
Also called: RING1B-PCGF2-CBX8-PHC1 complex; cPRC1.2 complex; Canonical PRC1 complex

E3 ubiquitin-protein ligase that acts as a transcriptional repressor by mediating the monoubiquitination of Lys-119 of histone H2A, compacting chromatin, stalling RNA polymerase II and transcriptionally silencing genes. CBX8 appears to be active during mitosis and interacts with the phosphatidylinositol 3,4,5-trisphosphate 3-phosphatase and dual-specificity protein phosphatase PTEN (P60484).

Properties: The RING2 and PCGF component associate through extensive contacts between partially hydrophilic surfaces of their RING fingers, forming a heterodimeric RING ubiquitin ligase. The Ub-like motif in RING2 binds the CBX protein. Ub-like motifs of PCGF2/4 proteins bind PHC family members. PRC1 aggregates may form in a cooperativity-driven, hierarchical manner, for example through heterodimerization of RING1-RING2. MBT domain (IPR004092) proteins are often found associated with these complexes.

Gene Ontology: chromatin (GO:0000785); heterochromatin formation (GO:0031507); PRC1 complex (GO:0035102); negative regulation of DNA-templated transcription (GO:0045892); histone ubiquitin ligase activity (H2A-K119 specific) (GO:0140862)

Components:
1. PCGF2 (Polycomb group RING finger protein 2, UniProt P35227)
2. PHC1 (Polyhomeotic-like protein 1, UniProt P78364)
3. RNF2 (E3 ubiquitin-protein ligase RING2, UniProt Q99496)
4. CBX8 (Chromobox protein homolog 8, UniProt Q9HC52)

EC: 2.3.2.27
Evidence: biological system reconstruction evidence based on inference from background scientific knowledge used in manual assertion (ECO:0005547)
References: PMID 34592789, PMID 34680880, PMID 34009336, PMID 28087428, PMID 33202645